Organism: Escherichia coli K-12 MG1655
General function: transcription antitermination
Specific function: Participates in both transcription termination and antitermination. Involved in a variety of cellular and viral termination and antitermination processes, such as Rho-dependent transcriptional termination, intrinsic termination, and phage lambda N-mediated transcriptional antitermination. Also important for coordinating the cellular responses to DNA damage by coupling the processes of nucleotide excision repair and translesion synthesis to transcription.

Gene Ontology:
Function: cytosol; DNA binding; DNA repair; DNA-templated transcription, termination; nucleotide binding; RNA binding; sequence-specific DNA binding transcription factor activity; transcription antitermination

Protein: Transcription termination/antitermination protein NusA (nusA, b3169, UniProt P0AFF6)